iIT341: Methionine Salvage Pathway
Organism: Helicobacter pylori 26695
5 reactions and 1 gene.

1. 2,3-diketo-5-methylthio-1-phosphopentane degradation reaction (DKMPPD)
   2,3-diketo-5-methylthio-1-phosphopentane + H2O + O2 => 2-keto-4-methylthiobutyrate + Formate + 2 H+ + Phosphate  (cytosol)

2. 2-keto-4-methylthiobutyrate transamination (UNK2)
   2-keto-4-methylthiobutyrate + L-Glutamine + H+ => L-Glutamate + L-Methionine  (cytosol)

3. Methylthioadenosine nucleosidase (MTAN), EC 3.2.2.9, 3.2.2.16
   5-Methylthioadenosine + H2O => 5-Methylthio-D-ribose + Adenine  (cytosol)
   Genes: HP0089

4. 5-methylthioribose kinase (MTRK), EC 2.7.1.100
   5-Methylthio-D-ribose + ATP => 5-Methylthio-5-deoxy-D-ribose 1-phosphate + ADP + H+  (cytosol)

5. 5-methylthioribose-1-phosphate isomerase (MTRI), EC 5.3.1.23
   5-Methylthio-5-deoxy-D-ribose 1-phosphate <=> 5-Methylthio-5-deoxy-D-ribulose 1-phosphate  (cytosol)